Caption: Integrated regulatory network controlled by PsrA in P. aeruginosa. The schematic summarizes how PsrA connects fatty acid metabolism with global regulatory circuits controlling quorum sensing, stress adaptation, and acute virulence. PsrA directly or indirectly regulates genes involved in fatty acid β-oxidation, leading to acyl-CoA accumulation and modulation of the Las, Rhl, and Pqs quorum-sensing systems, including PqsE-dependent activation of RhlR. Through regulation of rpoS and interaction with the Gac/Rsm pathway via rsmZ and RsmA, PsrA fine-tunes stress responses, secondary metabolism, and virulence-associated traits such as pyocyanin production. PsrA also influences type III secretion system expression through activation of the exsCEBA operon and integrates additional inputs from regulators such as Vfr, Vqs, MvaT/MvaU, and Fis. Arrows indicate positive regulation, red blunt-ended lines indicate repression, and dashed lines denote indirect regulatory effects. OM, outer membrane; IM, inner membrane. Created in BioRender
Paper: Role of PsrA in physiology and virulence regulation in Pseudomonas aeruginosa and other bacterial species. Selene García-Reyes, et al. J Bacteriol. 2026 Apr;208(4). PMC13104628, F2
Pathway figure: Integrated regulatory network controlled by PsrA in P
